Gamma-secretase complex (APH1A, PSEN2, PSENEN, NCSTN)
Homo sapiens, CORUM

Proteolytic cleavage within the hydrophobic transmembrane domains of Notch and APP are intimately associated with a multimeric gamma-secretase complex that contains the presenilin-1 or presenilin-2 and the membrane glycoprotein nicastrin. Three variants of APH1 (APH1A short, APH1A long and APH1B) as well as two presenillin variants (PSEN1 and PSEN2) allow the formation of six different gamma-secretase complexes.

Functions: Golgi apparatus; plasma membrane; Notch signaling pathway; protein processing; signaling; regulation of DNA-binding transcription factor activity
Purification: coimmunoprecipitation
Reference: PMID 15286082

Subunits (4):
- APH1A (aph-1A gamma-secretase subunit): Gamma-secretase subunit APH-1A
- NCSTN (nicastrin): Nicastrin
- PSEN2 (presenilin 2): Presenilin-2
- PSENEN (presenilin enhancer, gamma-secretase subunit): Gamma-secretase subunit PEN-2
